# Glucose-6-phosphate isomerase (gene PGI, UniProt Q8A5W2, HMDBP13140); also called GPI, Phosphoglucose isomerase, Phosphohexose isomerase, PGI, PHI

Organism: Bacteroides thetaiotaomicron VPI-5482
EC: 5.3.1.9
Domains: PGI (PF00342)

## Reactions
Glucose 6-phosphate = Fructose 6-phosphate (experimental data)
Glucose 6-phosphate = beta-D-Glucose 6-phosphate (experimental data; R02739)
Glucose 6-phosphate = Beta-D-Fructose 6-phosphate (experimental data; R02740)
beta-D-Glucose 6-phosphate = Beta-D-Fructose 6-phosphate (experimental data; R03321)

## Pathways
Amino sugar and nucleotide sugar metabolism (map00520); Biosynthesis of secondary metabolites (map01110); Carbon metabolism (map01200); glycolysis; Glycolysis / Gluconeogenesis (map00010); Microbial metabolism in diverse environments (map01120); Pentose phosphate pathway (map00030); Starch and sucrose metabolism (map00500)

## Gene Ontology
Biological process: glycolysis; glucose 6-phosphate metabolic process; gluconeogenesis
Cellular component: cytosol
Molecular function: glucose-6-phosphate isomerase activity; monosaccharide binding

## References
PMID 12663928